Lepr: innate immunity interactions
Curated in InnateDB. Organism: Mus musculus.

- Cish interacts with Lepr (physical association). two hybrid, PMID 16698021; transcriptional complementation assay, embryonic kidney cell line, PMID 16684815; affinity chromatography technology, PMID 16684815